Pathway: polyunsaturated fatty acid biosynthesis
Organism: Crepis alpina (Hawksbeard)

Class: Lipid metabolism

Member: Delta(12) fatty acid dehydrogenase, UniProt O81931, EC 1.14.19.39
  a (9Z,12Z)-octadecadienoyl-containing glycerolipid + 2 Fe(II)-[cytochrome b5] + O2 + 2 H(+) = a (9Z)-octadec-9-en-12-ynoyl-containing glycerolipid + 2 Fe(III)-[cytochrome b5] + 2 H2O [RHEA:46552] PMID:9572738
  Cofactors: Fe cation
  Location: Membrane; Multi-pass membrane protein
